N(4)-(alpha-D-Man-(1->2)-alpha-D-Man-(1->3)-[alpha-D-Man-(1->2)-alpha-D-Man-(1->3)-[alpha-D-Man-(1->6)]-alpha-D-Man-(1->6)]-beta-D-Man-(1->4)-beta-D-GlcNAc-(1->4)-beta-D-GlcNAc)-L-asparaginyl-[protein] (N-glucan mannose isomer 7A1,2,3B2) (cpd42669) in ModelSEED biochemistry

Formed in:
- H2O + N(4)-{alpha-D-Man-(1->2)-alpha-D-Man-(1->3)-[alpha-D-Man-(1->2)-alpha-D-Man-(1->3)-[alpha-D-Man-(1->2)-alpha-D-Man-(1->6)]-alpha-D-Man-(1->6)]-beta-D-Man-(1->4)-beta-D-GlaNAc-(1->4)-beta-D-GlcNAc}-L-asparaginyl-[protein] (N-glucan mannose isomer 8A1,2,3B1,2) <=> beta-D-Mannose + N(4)-(alpha-D-Man-(1->2)-alpha-D-Man-(1->3)-[alpha-D-Man-(1->2)-alpha-D-Man-(1->3)-[alpha-D-Man-(1->6)]-alpha-D-Man-(1->6)]-beta-D-Man-(1->4)-beta-D-GlcNAc-(1->4)-beta-D-GlcNAc)-L-asparaginyl-[protein] (N-glucan mannose isomer 7A1,2,3B2) (rxn54009)
Consumed in:
- H2O + N(4)-(alpha-D-Man-(1->2)-alpha-D-Man-(1->3)-[alpha-D-Man-(1->2)-alpha-D-Man-(1->3)-[alpha-D-Man-(1->6)]-alpha-D-Man-(1->6)]-beta-D-Man-(1->4)-beta-D-GlcNAc-(1->4)-beta-D-GlcNAc)-L-asparaginyl-[protein] (N-glucan mannose isomer 7A1,2,3B2) <=> beta-D-Mannose + N(4)-(alpha-D-Man-(1->3)-[alpha-D-Man-(1->2)-alpha-D-Man-(1->3)-[alpha-D-Man-(1->6)]-alpha-D-Man-(1->6)]-beta-D-Man-(1->4)-beta-D-GlcNAc-(1->4)-beta-D-GlcNAc)-L-asparaginyl-[protein] (N-glucan mannose isomer 6A1,2B2) (rxn54010)